Curated chemical-gene interactions, Comparative Toxicogenomics Database
Organism: Sus scrofa

The compound results in increased expression of protein:
- COL6A1, DICER1, MAP1LC3B, PLIN1 (PMID 31266599)

The compound results in decreased expression of protein:
- AGO2, GPER1, XPO5 (PMID 31266599)

The compound results in decreased expression of mRNA:
- DICER1, XPO5 (PMID 31266599)

The compound results in increased expression of mRNA:
- AGO2 (PMID 31266599)

Interactions in context:
- [the compound co-treated with 4-(6-bromo-1,3-benzodioxol-5-yl)-3a,4,5,9b-3H-cyclopenta(c)quinoline] results in decreased expression of AGO2 protein (PMID 31266599)
- 4-(6-bromo-1,3-benzodioxol-5-yl)-3a,4,5,9b-3H-cyclopenta(c)quinoline inhibits the reaction [the compound results in increased expression of COL6A1 protein] (PMID 31266599)
- the compound inhibits the reaction [4-(6-bromo-1,3-benzodioxol-5-yl)-3a,4,5,9b-3H-cyclopenta(c)quinoline results in decreased expression of COL6A1 protein] (PMID 31266599)
- [4-(6-bromo-1,3-benzodioxol-5-yl)-3a,4,5,9b-3H-cyclopenta(c)quinoline co-treated with the compound] results in decreased expression of DICER1 mRNA (PMID 31266599)
- [4-(6-bromo-1,3-benzodioxol-5-yl)-3a,4,5,9b-3H-cyclopenta(c)quinoline co-treated with the compound] results in increased expression of DICER1 protein (PMID 31266599)
- the compound inhibits the reaction [4-(6-bromo-1,3-benzodioxol-5-yl)-3a,4,5,9b-3H-cyclopenta(c)quinoline results in decreased expression of GPER1 protein] (PMID 31266599)
- [4-(6-bromo-1,3-benzodioxol-5-yl)-3a,4,5,9b-3H-cyclopenta(c)quinoline co-treated with the compound] results in increased expression of MAP1LC3B protein (PMID 31266599)
- [the compound co-treated with 4-(6-bromo-1,3-benzodioxol-5-yl)-3a,4,5,9b-3H-cyclopenta(c)quinoline] results in increased expression of PLIN1 protein (PMID 31266599)
- [4-(6-bromo-1,3-benzodioxol-5-yl)-3a,4,5,9b-3H-cyclopenta(c)quinoline co-treated with the compound] results in decreased expression of XPO5 mRNA (PMID 31266599)
- [4-(6-bromo-1,3-benzodioxol-5-yl)-3a,4,5,9b-3H-cyclopenta(c)quinoline co-treated with the compound] results in decreased expression of XPO5 protein (PMID 31266599)

Effects on cell and tissue processes:
- the compound results in increased collagen fibril organization, in Testis (PMID 31266599)
- 4-(6-bromo-1,3-benzodioxol-5-yl)-3a,4,5,9b-3H-cyclopenta(c)quinoline inhibits the reaction [[the compound results in decreased estradiol secretion] which results in decreased secretion of Estradiol], in Testis (PMID 31266599)
- the compound inhibits the reaction [[4-(6-bromo-1,3-benzodioxol-5-yl)-3a,4,5,9b-3H-cyclopenta(c)quinoline results in decreased estradiol secretion] which results in decreased secretion of Estradiol], in Testis (PMID 31266599)
- the compound results in decreased estradiol secretion, in Testis (PMID 31266599)
- [the compound results in decreased estradiol secretion] which results in decreased secretion of Estradiol, in Testis (PMID 31266599)

Compound: tetrachlorodian (MeSH C041181)
